A lipid-related gene of Danio rerio (LIPID MAPS Proteome Database).

Function: Probable orphan nuclear receptor. Binds to a response element containing repeats of the motif 5'-AGGTCA-3' (By similarity).
Similarity: Belongs to the nuclear hormone receptor family. NR6 subfamily.
Similarity: Contains 1 nuclear receptor DNA-binding domain.
Subcellular Location: Nucleus .
Subunit: Homodimer.
Tissue Specificity: Expressed in germ cells, being predominant in previtellogenic oocytes in the ovary and in spermatocytes in the testis.
GO function: protein homodimerization activity (ISS); sequence-specific DNA binding (ISS); sequence-specific DNA binding transcription factor activity (IEA); steroid hormone receptor activity (IEA); zinc ion binding (IEA)
GO process: anterior/posterior pattern specification (ISS); cell migration (ISS); midbrain-hindbrain boundary development (ISS); neurogenesis (ISS); organ development (ISS); transcription, DNA-templated (IEA)
GO component: cytoplasm (ISS); nucleus (ISS)
Domains: Nuclear hormone receptor, ligand-binding; Nuclear hormone receptor, ligand-binding, core; Steroid hormone receptor; Zinc finger, NHR/GATA-type; Zinc finger, nuclear hormone receptor-type

This is nr6a1a, nuclear receptor subfamily 6, group A, member 1a (Danio rerio).